Organism: Homo sapiens

Receptors in cell-cell communication lists:
- ITGA6 (Integrin alpha-6): listed by Cellinker (via LIANA)
- ITGA6+ITGB1: listed by ICELLNET v2; Cell adhesion; PMID 18851943
- ITGB1 (Integrin beta-1): listed by Cellinker (via LIANA)

Ligand: TSPAN1
Protein name: Tetraspanin-1